Pathway figure: CGAS-STING signaling pathway in IBD plays different roles in different cells
Paper: The role of cGAS-STING signaling in the liver and gastrointestinal system: from signaling networks to target intervention. Zhengli Tan, et al. Front Immunol. 2025;16(NA). PMC12484178, F4

Caption: The cGAS-STING signaling pathway in IBD plays different roles in different cells. In IBD, the integrity of intestinal architecture is compromised, resulting in increased permeability. This disruption allows pathogens, including bacteria, to infiltrate the intestinal lamina propria, where they activate macrophages and promote their differentiation into the M2 phenotype, subsequently damaging the intestinal mucosa. Within intestinal epithelial cells, the cGAS-STING signaling pathway is activated, producing IFNs and cytokines that prevent pathogen invasion
